Reaction: 3 O2 + 2 Protoporphyrinogen IX <-> 6 H2O + 2 Protoporphyrin (SABIO-RK)
MetaNetX Reaction: MNXR146109

Rattus norvegicus: protoporphyrinogen oxidase (EC 1.3.3.4), Ppox (D3ZVN7). Source: An h.p.l.c. assay for protoporphyrinogen oxidase activity in rat liver (PMID 3663105).
  O2 + Protoporphyrinogen IX => Protoporphyrin + H2O; tissue liver; rate law Michaelis-Menten; pH 8.5, 37 °C; concentration(Protoporphyrinogen IX) 6e-06 to 5.2e-05 M, Vmax 9.833e-09 ± 1.833e-09 mol s^-1 g^-1, Km(Protoporphyrinogen IX) 9.5e-06 ± 1.6e-06 M
Saccharomyces cerevisiae: protoporphyrinogen oxidase (EC 1.3.3.4), HEM14 (P40012). Source: Purification and properties of protoporphyrinogen oxidase from the yeast Saccharomyces cerevisiae. Mitochondrial location and evidence for a precursor form of the protein (PMID 7798202).
  Protoporphyrinogen IX + O2 => H2O + Protoporphyrin; pH 7.2, 30 °C; Km(Protoporphyrinogen IX) 1e-07 M, concentration(Protoporphyrinogen IX) 0 to 2e-06 M, Vmax 1.111e-05 mol s^-1 g^-1
  Protoporphyrinogen IX + O2 => Protoporphyrin + H2O; pH 7.2, 30 °C; Km(O2) 5e-07 to 1.5e-06 M, concentration(Protoporphyrinogen IX) 2e-06 M, concentration(O2) 5e-07 to 2e-05 M
  O2 + Protoporphyrinogen IX => H2O + Protoporphyrin; inhibited by Acifluorfen-methyl; rate law Competitive inhibition; pH 7.2, 30 °C; concentration(Acifluorfen-methyl) 0 to 5e-08 M, concentration(Protoporphyrinogen IX) 6e-08 to 2e-06 M, Ki(Acifluorfen-methyl) 1e-08 M
  Protoporphyrinogen IX + O2 => Protoporphyrin + H2O; inhibited by Acifluorfen-methyl; rate law Competitive inhibition; pH 7.2, 30 °C; Ki(Acifluorfen-methyl) 9e-09 M, concentration(Protoporphyrinogen IX) 1e-07 to 2e-06 M, concentration(Acifluorfen-methyl) 0 to 4e-08 M
  O2 + Protoporphyrinogen IX => H2O + Protoporphyrin; inhibited by Acifluorfen-methyl; rate law Mixed inhibition; pH 7.2, 30 °C; Ki(Acifluorfen-methyl) 1e-08 M, concentration(Protoporphyrinogen IX) 2e-06 M, Ki(Acifluorfen-methyl) 2e-08 M